Organism: Homo sapiens
Source: UniProt family, family

Members (3):
1. CARMIL1, CARMIL2, CARMIL3

Category: CARMIL